Mechanisms of White Peony against Primary Sjögren's Syndrome Based on Network Pharmacology and Molecular Docking
Potential Mechanisms of White Peony against Primary Sjögren's Syndrome Based on Network Pharmacology and Molecular Docking. Shuqi Zhuang, et al. Evid Based Complement Alternat Med. 2022;2022:5507472. PMC9391099, F6

The AGE-RAGE signaling pathway of core targets. Red represents the targets of the action of WP in the network.
